Koduru2022 - Lactococcus lactis subsp. cremoris MG1363 (BioModels MODEL2210190011): Glycolysis / Gluconeogenesis
Organism: Lactococcus lactis
25 reactions and 22 genes.

reaction | equation | compartment | EC | gene rule | PMID
ATP:D-fructose 6-phosphotransferase | ATP + D_Fructose -> ADP + D-Fructose 6-phosphate + H | cytosol | 2.7.1.56 | COBRAProtein225 | - Closed in the default model.
Glucokinase | D-Glucose + ATP -> ADP + beta-D-glucose 6-phosphate + H | cytosol | 2.7.1.2 | COBRAProtein304 | - Closed in the default model.
Glucose 6 phosphate isomerase | D Glucose 6 phosphate <-> beta-D-glucose 6-phosphate | cytosol | 5.3.1.9 | COBRAProtein240 | -
Glucose-6-phosphate isomerase | beta-D-glucose 6-phosphate -> D-Fructose 6-phosphate | cytosol | 5.3.1.9 | COBRAProtein240 | - Closed in the default model.
b phosphoglucomutase | beta-D-glucose 6-phosphate <-> beta-D-Glucose 1-phosphate | cytosol | 5.4.2.6 | COBRAProtein436 or COBRAProtein437 | -
6 phospho beta glucosidase | H2O + cellobiose6p -> D Glucose 6 phosphate + D-Glucose | cytosol | 3.2.1.86 | COBRAProtein685 or COBRAProtein685 or COBRAProtein685 or COBRAProtein685 or COBRAProtein685 or COBRAProtein685 | -
glucose 6 phosphate isomerase | D Glucose 6 phosphate <-> D Fructose 6 phosphate | cytosol | 5.3.1.9 | COBRAProtein240 | -
phosphofructokinase | ATP + D Fructose 6 phosphate -> ADP + D Fructose 1 6 bisphosphate + H | cytosol | 2.7.1.11 | COBRAProtein410 | -
fructose bisphosphate aldolase | D Fructose 1 6 bisphosphate <-> Dihydroxyacetone_phosphate + Glyceraldehyde 3 phosphate | cytosol | 4.1.2.13 | COBRAProtein211 | -
triose phosphate isomerase | Dihydroxyacetone_phosphate <-> Glyceraldehyde 3 phosphate | cytosol | 5.3.1.1 | COBRAProtein531 | -
glyceraldehyde 3 phosphate dehydrogenase NAD | Glyceraldehyde 3 phosphate + Nicotinamide adenine dinucleotide + Phosphate <-> 3 Phospho D glyceroyl phosphate + H + Nicotinamide adenine dinucleotide reduced | cytosol | 1.2.1.12 | COBRAProtein246 or COBRAProtein247 | -
phosphoglycerate kinase | 3 Phospho D glyceroyl phosphate + ADP <-> 3 Phospho D glycerate + ATP | cytosol | 2.7.2.3 | COBRAProtein428 | -
phosphoglycerate mutase | 3 Phospho D glycerate <-> D Glycerate 2 phosphate | cytosol | 5.4.2.1 | COBRAProtein431 or COBRAProtein434 or COBRAProtein432 or COBRAProtein433 | -
enolase | D Glycerate 2 phosphate <-> H2O + Phosphoenolpyruvate | cytosol | 4.2.1.11 | COBRAProtein209 | -
pyruvate kinase | ADP + H + Phosphoenolpyruvate -> ATP + Pyruvate | cytosol | 2.7.1.40 | COBRAProtein487 | -
dATP:pyruvate O2-phosphotransferase | dADP + H + Phosphoenolpyruvate <-> dATP + Pyruvate | cytosol | 2.7.1.40 | COBRAProtein487 | -
dATP:pyruvate O2-phosphotransferase | dGDP + H + Phosphoenolpyruvate <-> dGTP + Pyruvate | cytosol | 2.7.1.40 | COBRAProtein487 | -
pyruvate kinase | H + Phosphoenolpyruvate + UDP -> Pyruvate + UTP | cytosol | 2.7.1.40 | COBRAProtein487 | -
pyruvate kinase | GDP + H + Phosphoenolpyruvate -> GTP + Pyruvate | cytosol | 2.7.1.40 | COBRAProtein487 | -
pyruvate kinase | CDP + H + Phosphoenolpyruvate -> CTP + Pyruvate | cytosol | 2.7.1.40 | COBRAProtein487 | -
pyruvate kinase | H + IDP + Phosphoenolpyruvate -> ITP + Pyruvate | cytosol | 2.7.1.40 | COBRAProtein487 | -
fructose bisphosphatase | D Fructose 1 6 bisphosphate + H2O -> D Fructose 6 phosphate + Phosphate | cytosol | 3.1.3.11 | COBRAProtein212 | -
ADP D fructose 6 phosphate 1 phosphotransferase | ADP + D Fructose 6 phosphate <-> AMP + D Fructose 1 6 bisphosphate + H | cytosol | 2.7.1.146 | COBRAProtein199 | -
phosphoglucomutase | D Glucose 1 phosphate <-> D Glucose 6 phosphate | cytosol | 5.4.2.2 | COBRAProtein413 or COBRAProtein435 | -
hexokinase (mannose:ATP) | ATP + D-Mannose -> ADP + D Mannose 6 phosphate | cytosol | - | COBRAProtein304 | -